Curated lipid reactions of one Mus musculus enzyme (SwissLipids):

- 9-cis-retinol + NAD+ => H+ + NADH + 9-cis-retinal [RHEA:42053]
- 11-cis-retinol + NAD+ => NADH + H+ + 11-cis-retinal [RHEA:42061]
- 13-cis-retinol + NAD+ => 13-cis-retinal + NADH + H+ [RHEA:42057]
- 9-cis-retinal + NADH + H(+) => 9-cis-retinol + NAD(+) [RHEA:42054]
- 13-cis-retinal + NADH + H(+) => 13-cis-retinol + NAD(+) [RHEA:42058]
- 11-cis-retinal + NADH + H(+) => 11-cis-retinol + NAD(+) [RHEA:42062]

This is Rdh5 (Retinol dehydrogenase 5, O55240), Mus musculus.